Tripartite motif-containing 11 (gene TRIM11, UniProt A0JN74, BMDBP02448)

Organism: Bos taurus
Type: enzyme
EC: 2.3.2.27
General function: Involved in protein binding

Associated metabolites
Zinc

Pathways
Protein modification; Protein ubiquitination